Regulated entity: Centromere_assembly
Type: phenotype
Organism: Homo sapiens
Identifier: SIGNOR-PH154

Curated causal relations that act on it:
1. CENP-A nucleosome (complex: H2AC4, H2BC11, CENPA, H4C1) up-regulates Centromere_assembly (phenotype) (indirect).
  Evidence (PMID 20566683; Homo sapiens, HeLa cell): Centromeres contain specialized nucleosomes in which histone H3 is replaced by the histone variant centromere protein A (CENP-A). CENP-A nucleosomes are thought to act as an epigenetic mark that specifies centromere identity.